Organism: Saccharomyces cerevisiae S288C
Location: Mitochondrion inner membrane; Multi-pass membrane protein (Potential)
General function: Involved in binding
Specific function: Transports oxaloacetate and sulfate

Metabolites
Oxalacetic acid; hydron

Gene Ontology
Component: membrane; organelle membrane; organelle inner membrane; mitochondrial inner membrane; cell part
Function: binding; transporter activity
Process: transmembrane transport; establishment of localization; transport

References
PMID 10428783, PMID 1514329, PMID 8196765, PMID 14562106

Protein: Mitochondrial oxaloacetate transport protein (OAC1, YKL120W, UniProt P32332); also called Mitochondrial carrier protein PMT